Pathway figure: Sertoli Cell-Germ Cell Interactions Within the Niche: Paracrine and Juxtacrine Molecular Communications
Paper: Sertoli Cell-Germ Cell Interactions Within the Niche: Paracrine and Juxtacrine Molecular Communications. Marie-Claude Hofmann, et al. Front Endocrinol (Lausanne). 2022;13:897062. PMC9226676, F2
Candidate Homo sapiens genes, from OCR of the figure and alias matching: HEY, JAG1, HEY1

Caption: Proposed Model of Regulation of Germ Cell Homeostasis by NOTCH Signaling. (A) Regulation of GDNF expression in Sertoli cells. GDNF is produced by Sertoli cells and normally increases Asingle, Apaired and some Aligned spermatogonia proliferation. However, as the number of undifferentiated spermatogonia increases, more JAG1 ligand is available to activate NOTCH signaling in Sertoli cells. Activated NOTCH will down-regulate the expression of GDNF through HES/HEY, which will decrease the number of undifferentiated spermatogonia, re-establishing GDNF production. Inhibition of GDNF by HES/HEY can be potentiated by the TNF-alpha/NF-KappaB pathway. (B) Regulation of CYP26B1 expression in Sertoli cells. CYP2681 is produced by Sertoli cells and normally degrades retinoic acid. However, as the number of undifferentiated spermatogonia increases, in particular Aaligned spermatogonia, more JAG1 ligand is available to activate NOTCH signaling in Sertoli cells. Activated NOTCH will down-regulate the expression of CYP26B1, which a llows retinoic acid to trigger the transition from undifferentiated to differentiating spermatogonia.
